Relations of Homo sapiens PTMAP11 in Comparative Toxicogenomics Database, through Pathway Commons

PTMAP11 is affected by sunitinib [PMID 31533062].